Protein complexes predicted from mass spectrometry experiments, hu.MAP 3.0, confidence level 1 of 6 (1 is the highest)
Organism: Homo sapiens

Complex 00440.1: LIFR, MARCHF1, ZNRF3
Complex 00441.1: POP7, RPP40, RPP14, POP4, RPP38, RMP24, RPP25L, RPP25, RPP21, IBTK
Complex 00442.1: ZRANB2, LUC7L3, U2AF2
Complex 00443.1: PITPNM1, TRIP4, ASCC3, ASCC1, ALKBH3, ASCC2
Complex 00444.1: ITGB1, ITGA8, ITGA9
Complex 00445.1: PRDX6, RCAN3
Complex 00446.1: SLC22A17, TSPAN10
Complex 00447.1: STK16, RIN3
Complex 00448.1: GALC, EEF2KMT
Complex 00449.1: CYP26A1, KCNB2, KCNS3
Complex 00450.1: RCVRN, SCRN3
Complex 00451.1: AARSD1, RHOJ
Complex 00452.1: PEX10, PEX11B, ADH7, MTCL3, SLC38A3, SLC25A31, SCN3B
Complex 00453.1: HOXD10, HOXA9, KLHL21
Complex 00454.1: SLC26A2, SYPL1, TRPM4
Complex 00455.1: CCDC47, ALG6
Complex 00456.1: KLHL5, KLHL1
Complex 00457.1: THG1L, PACSIN2
Complex 00458.1: ST3GAL3, TIMD4
Complex 00459.1: NTRK3, RNF43, MYADM
Complex 00460.1: RNASEH2A, RNASEH2B, RNASEH2C
Complex 00461.1: PIK3C2B, KLHL2, KLHL12, KLHL17, FBXO33, WNK3, TRIM8, FBXL17
Complex 00462.1: WIZ, MIER2, CDYL2
Complex 00463.1: GXYLT2, GAL, MGAT4C
Complex 00464.1: CCDC127, RMDN3
Complex 00465.1: ALOX12B, ARG1, HAL, ASAH1, ECM1
Complex 00466.1: RGS14, GNAI1
Complex 00467.1: WNT2, CHRNB1, WLS
Complex 00468.1: GNA14, DUSP22
Complex 00469.1: EEF1B2, VARS1, EEF1G, EEF1D, CARS1, EEF1A1, EEF1A2, TTLL12, BRSK2, EEF1AKMT1, ABTB1, PBDC1
Complex 00470.1: PBX1, PBX2, PBX3, PKNOX1
Complex 00471.1: PDE9A, PRKG2, UNC119
Complex 00472.1: ATP1A2, LIMK1, RXFP2
Complex 00473.1: CSNK1G2, CSNK1G1
Complex 00474.1: MDN1, ZNF281
Complex 00475.1: NDUFAB1, LYRM7
Complex 00476.1: CXCL16, TMEM260
Complex 00477.1: AIP, SYCN, ULK3
Complex 00478.1: PRPSAP2, ELP1, PRPS1L1, PRPS1, LIPE, IVNS1ABP
Complex 00479.1: DLK2, WNT10A, NOTCH3
